# STK38 (serine/threonine kinase 38)

Organism: Homo sapiens
Source: iPTMnet

Substrates (phosphorylation sites) (8):
- STK38 (serine/threonine kinase 38): S281 (HPRD); T444 (HPRD); T74 (HPRD); S281 (neXtProt); S281 (SIGNOR); T444 (SIGNOR); T74 (SIGNOR); S281 (UniProt); PMID 12493777, 15067004, 16314523
- RAB11FIP5 (RAB11 family interacting protein 5): S307 (neXtProt); PMID 22445341
- RAB3IP (RAB3A interacting protein): S288 (neXtProt); PMID 22445341
- PANX2 (pannexin 2): S514 (neXtProt); PMID 22445341
- YAP1 (Yes1 associated transcriptional regulator): S109 (SIGNOR); S127 (SIGNOR); PMID 25601544
- AAK1 (AP2 associated kinase 1): S637 (neXtProt); PMID 22445341
- PI4KB (phosphatidylinositol 4-kinase beta): S277 (neXtProt); PMID 22445341
- CDKN1A (cyclin dependent kinase inhibitor 1A): S146 (neXtProt); S146 (SIGNOR); PMID 21262772
